Category: Glioblastoma
Organism: Homo sapiens
Source: UniProt tissue, tissue

Members (7):
1. GPR26, KDM5B, NDRG2, PES1, PURG, PXDN, THEM4